Complex: NFKB2(p49)-RELA-SP1 complex
Species: Homo sapiens
Database: CORUM
Description: Results suggest that an interaction between NF-kappa B (p49) and SP1 is required for inducible HIV-1 gene expression and may serve as a regulatory mechanism to activate specific viral and cellular genes. NFKB2(p49) (Q00653-3) is a splice variant of NFKB2.The interaction of NF-kappa B with SP1 is specific and is dependent upon orientation and spacing.
Functions: regulation of gene expression
Cell line: reticulocyte lysate
Purification: dna footprinting; electrophoretic mobility shift assay
Reference: PMID 8253080

Subunits (3):
- SP1 (Sp1 transcription factor): Transcription factor Sp1
- RELA (RELA proto-oncogene, NF-kB subunit): Transcription factor p65
- NFKB2 (nuclear factor kappa B subunit 2): Nuclear factor NF-kappa-B p100 subunit
